(4S,5R)-4,5,6-trihydroxy-2-iminohexanoate (cpd33755) in ModelSEED biochemistry

formula C6H11NO5, charge 0, mass 176.149; SMILES [NH2+]=C(C[C@H](O)[C@H](O)CO)C(=O)[O-]; InChIKey LHJBIZHHMPOXFL-CRCLSJGQSA-N

MetaCyc CPD-16810; ChEBI 131707

Formed in:
- NH3 + 2-keto-3-deoxygluconate => H2O + (4S,5R)-4,5,6-trihydroxy-2-iminohexanoate (rxn42953)
- (2Z,4S,5R)-2-amino-4,5,6-trihydroxyhex-2-enoate => (4S,5R)-4,5,6-trihydroxy-2-iminohexanoate (rxn44856)